Relations of Homo sapiens AARS1 in Comparative Toxicogenomics Database, through Pathway Commons
Gene-to-gene relations here were derived automatically, often by joining two papers through a shared chemical. They need not mean that one gene acts on the other.

AARS1 has its expression controlled by FGF2 [PMID 37664457]; NAT10 [PMID 35877022]; NOG [PMID 27188386]; TP53 [PMID 15016801].
AARS1 has its state changed by AQP7 [PMID 11972053, 32406909]; AQP9 [PMID 11972053, 19341753, 32406909]; AS3MT [PMID 28537708, 32406909]; CTSL [PMID 23968587, 32406909]; GSTO1 [PMID 16930657, 32406909]; OGA; PNP [PMID 12928150, 19248796, 32406909]; SLCO1B1 [PMID 16479312, 32406909].
AARS1 is affected by 1-chloro-2,4-dinitrobenzene; 2,2',4,4'-Tetrabromodiphenyl ether [PMID 19095052, 31675489]; 2-amino-14,16-dimethyloctadecan-3-ol [PMID 32044396]; 4-phenylbutyric acid [PMID 14583596]; 5-aza-2'-deoxycytidine [PMID 23300844]; 5-fluorouracil; Arsenic Trioxide [PMID 19364129]; Bisphenol B [PMID 34186270]; Copper [PMID 24690739]; FR900359 [PMID 37730182]; L-ascorbic acid [PMID 19197388]; N(alpha)-methyl-L-tryptophan [PMID 31054353]; N,N,N',N'-tetrakis(2-pyridylmethyl)ethylenediamine [PMID 19013360]; N-methyl-4-phenylpyridinium [PMID 24810058]; T-2 toxin [PMID 26141394, 34581912]; Zinc deficiency [PMID 22171008]; all-trans-retinoic acid [PMID 33167477]; arsenite(3-) [PMID 32406909]; azoxystrobin [PMID 33512557]; benzo[a]pyrene [PMID 27901495, 30157460, 32717239]; bisphenol A [PMID 21786754, 25181051, 29275510, 30903817, 31675489, 32145629 and 4 more]; bisphenol F [PMID 34186270]; cadmium atom [PMID 35301059]; cadmium dichloride [PMID 18261755, 25596134]; caffeine [PMID 35688186].
AARS1 is affected by carbamazepine [PMID 25979313]; chloroacetaldehyde [PMID 25596134]; chloropicrin [PMID 26352163]; cidofovir anhydrous [PMID 25596134]; cisplatin [PMID 21858171, 23300844, 25596134]; clodronic acid [PMID 25596134]; clozapine [PMID 34122009]; cobalt dichloride [PMID 19320972]; coumestrol [PMID 19167446]; curcumin [PMID 17198877]; cyclosporin A [PMID 20106945, 21632981, 22147139, 25224403, 25562108, 25596134 and 1 more]; dioxygen [PMID 25596134]; disulfiram [PMID 24690739]; diuron [PMID 35967413]; dorsomorphin [PMID 27188386]; entinostat [PMID 26272509, 27188386]; enzyme inhibitor [PMID 23301498]; genistein [PMID 26865667]; ivermectin [PMID 32959892]; methylparaben [PMID 31745603]; nickel atom [PMID 23195993]; ochratoxin A [PMID 30559759]; paracetamol [PMID 29067470, 33387578]; perfluorononanoic acid [PMID 32588087]; perfluorooctane-1-sulfonic acid [PMID 36864359].
AARS1 is affected by perfluorooctanoic acid [PMID 26879310]; phenobarbital [PMID 19159669]; picoxystrobin [PMID 33512557]; pinostrobin [PMID 37777166]; piroxicam [PMID 21858171]; ribonucleotide; rotenone [PMID 33512557]; sodium arsenite [PMID 28595984, 34032870]; sunitinib [PMID 31533062]; thifluzamide [PMID 33512557]; tunicamycin [PMID 22378314, 29453283, 33545341, 36586010]; valproic acid [PMID 25979313]; zoledronic acid [PMID 25596134].
AARS1 is in a complex with G3BP1.